Thiosulfate Oxidation (MetaCyc pathway class)

ModelSEED biochemistry holds 22 reactions in this class.

Broader classes: Sulfur Compound Metabolism; Inorganic Nutrient Metabolism; Degradation/Utilization/Assimilation

Pathways whose reactions all fall in this class (4):
- thiosulfate oxidation I (to tetrathionate) (1 reactions)
- thiosulfate oxidation II (via tetrathionate) (12 reactions)
- thiosulfate oxidation III (multienzyme complex) (7 reactions)
- thiosulfate oxidation IV (multienzyme complex) (6 reactions)